Curated chemical-gene interactions, Comparative Toxicogenomics Database
Organism: Homo sapiens

The compound results in decreased activity of protein:
- KCNH2 (PMID 14527710)

Interactions in context:
- the compound inhibits the reaction [gamma-Aminobutyric Acid results in increased activity of GABBR1 protein] (PMID 10683198)
- the compound promotes the reaction [gamma-Aminobutyric Acid results in increased activity of [GABRA2 protein binds to GABRB1 protein]] (PMID 10683198)
- the compound promotes the reaction [Glycine Agents results in increased activity of GLRA1 protein] (PMID 10683198)
- the compound binds to and results in decreased activity of KCNH2 protein (PMID 20071423)
- the compound promotes the reaction [Methadone results in decreased activity of KCNH2 protein] (PMID 14527710)
- the compound promotes the reaction [Terfenadine binds to and results in decreased activity of KCNH2 protein] (PMID 20071423)
- Terfenadine promotes the reaction [the compound binds to and results in decreased activity of KCNH2 protein] (PMID 20071423)

Compound: Chlorobutanol (MeSH D002724)
